Model for the 14-3-3-mediated inhibition of AKAP-Lbc
Anchoring of both PKA and 14-3-3 inhibits the Rho-GEF activity of the AKAP-Lbc signaling complex. Dario Diviani, et al. EMBO J. 2004 Jul 21;23(14):2811-2820. PMC514948, F8

Model for the 14-3-3-mediated inhibition of AKAP-Lbc. (A) AKAP-Lbc is activated in response to serum or LPA stimulation through a Gα12-mediated signaling pathway. (B) Elevation of the cellular concentration of cAMP activates the PKA holoenzyme anchored to AKAP-Lbc. The catalytic subunit released from the PKA holoenzyme can phosphorylate AKAP-Lbc on serine 1565. This induces the recruitment of 14-3-3, which inhibits the Rho-GEF activity of AKAP-Lbc.

Text mining of the figure suggests these Homo sapiens genes: AKAP13, LPA, YWHAQ, RHOA, MTG1
